Exercise ameliorates nonalcoholic fatty liver disease by reducing the IGFBP5 to IGF1 ratio to activate AMPK pathway
Exercise ameliorates nonalcoholic fatty liver disease by reducing the IGFBP5 to IGF1 ratio to activate AMPK pathway. Yang Yu, et al. Sci Rep. 2025;15(NA). PMC12219279, F5

Exercise activated the effects of IGF1 by reducing the serum IGFBP5/IGF1 ratio, consequently triggering the IRS1/Akt/AMPK signaling pathway to ameliorate HFD-induced NAFLD

Possible Homo sapiens genes, matched automatically to the figure's text: IGFBP5, IGF1, IGF1R, IRS1
